Organism: Homo sapiens
Source: UniProt keyword, keyword

Members (170):
A4GALT, ABHD5, ACACA, ACACB, ACBD3, ACLY, AGPAT1, AGPAT2, AGPAT3, AGPAT4, AGPAT5, AGPS, AWAT1, AWAT2, B4GALT5, B4GALT6, BRCA1, CBR4, CDIPT, CDS1, CDS2, CEPT1, CERS1, CERS2, CERS3, CERS4, CERS5, CERS6, CH25H, CHKA, CHKB, CHPT1, CRLS1, CYB5R1, CYB5R2, CYB5R3, CYP11A1, CYP11B1, CYP1A1, CYP27A1, CYP3A4, CYP3A7, CYP51A1, CYP7B1, CYP8B1, DEGS1, DEGS2, DGAT2, DGAT2L6, DHCR24
DHCR7, EBP, ELOVL1, ELOVL2, ELOVL3, ELOVL4, ELOVL5, ELOVL6, ELOVL7, ERG28, ETNK1, ETNK2, FA2H, FADS1, FADS2, FADS2B, FADS3, FADS6, FAR1, FAR2, FASN, FDFT1, FDPS, GPAM, GPAT2, GPAT3, GPAT4, HACD1, HACD2, HACD3, HACD4, HINT2, HMGCR, HMGCS1, HMGCS2, HPGDS, HSD17B1, HSD17B11, HSD17B12, HSD17B2, HSD17B3, HSD17B7, HSD17B8, IDI1, IDI2, ISYNA1, LBR, LCLAT1, LPCAT1, LPCAT2
LPCAT3, LPCAT4, LPGAT1, LSS, LTC4S, MBOAT1, MBOAT2, MBOAT7, MCAT, MECR, MGLL, MID1IP1, MLYCD, MOGAT1, MOGAT2, MOGAT3, MSMO1, MVD, MVK, NDUFAB1, NSDHL, OLAH, OSBPL10, OXSM, PC, PCYT1A, PCYT1B, PCYT2, PECR, PEMT, PGS1, PISD, PLA2G4A, PMVK, PNPLA1, PNPLA3, PRKAA1, PRKAA2, PRKAB1, PRKAB2, PRKAG1, PRKAG2, PRKAG3, PRXL2B, PTDSS1, PTDSS2, PTGDS, PTGES, PTGES2, PTGES3
PTGIS, PTGS1, PTGS2, PTPMT1, SC5D, SCD, SCD5, SELENOI, SERAC1, SERINC1, SERINC4, SERINC5, TAMM41, TBXAS1, TECR, THRSP, TLCD3B, TM7SF2, UGCG, XBP1

Category: Lipid biosynthesis